sphingolipid C4-monooxygenase
EC 1.14.18.5
Class: Oxidoreductases > Acting on paired donors, with incorporation or reduction of molecular oxygen > With another compound as one donor, and incorporation of one atom of oxygen into the other donor
Systematic name: dihydroceramide,ferrocytochrome b5:oxygen oxidoreductase (C4-hydroxylating)
Also called: sphinganine C4-monooxygenase; sphingolipid C4-hydroxylase; SUR2 (gene name); SBH1 (gene name); SBH2 (gene name); DEGS2 (gene name)

## Reaction
a dihydroceramide + 2 ferrocytochrome b5 + O2 + 2 H+ = a (4R)-4-hydroxysphinganine ceramide + 2 ferricytochrome b5 + H2O

## Reactions in KEGG
Sphinganine + 2 Ferrocytochrome b5 + Oxygen + 2 H+ <=> Phytosphingosine + 2 Ferricytochrome b5 + H2O (R06525)
Dihydroceramide + 2 Ferrocytochrome b5 + Oxygen + 2 H+ <=> Phytoceramide + 2 Ferricytochrome b5 + H2O (R06526)

## Substrates
dihydroceramide; ferrocytochrome b5; O2; H+

## Products
(4R)-4-hydroxysphinganine ceramide; ferricytochrome b5; H2O

## Pathways
Sphingolipid metabolism (map00600)
Metabolic pathways (map01100)

## Comment
The enzyme, which belongs to the familiy of endoplasmic reticular cytochrome b5-dependent enzymes, is involved in the biosynthesis of sphingolipids in eukaryotes. Some enzymes are bifunctional and also catalyse EC 1.14.19.17, sphingolipid 4-desaturase [4].

## Orthologs
sphingolipid 4-desaturase/C4-monooxygenase (DEGS, K04712): human DEGS2, DEGS1; Arabidopsis DES-1-LIKE
sphinganine C4-monooxygenase (SUR2, K04713): budding yeast SUR2; Arabidopsis SBH2, SBH1

## History
EC 1.14.18.5 created 2012 as EC 1.14.13.169, transferred 2015 to EC 1.14.18.5

## References
Haak D et al. Hydroxylation of Saccharomyces cerevisiae ceramides requires Sur2p and Scs7p. J Biol Chem 272:29704-10 (1997) PMID:9368039
Grilley MM et al. Syringomycin action gene SYR2 is essential for sphingolipid 4-hydroxylation in Saccharomyces cerevisiae. J Biol Chem 273:11062-8 (1998) PMID:9556590
Sperling P et al. Functional characterization of sphingolipid C4-hydroxylase genes from Arabidopsis thaliana. FEBS Lett 494:90-4 (2001) PMID:11297741
Ternes P et al. Identification and characterization of a sphingolipid delta 4-desaturase family. J Biol Chem 277:25512-8 (2002) PMID:11937514
Mizutani Y et al. Identification of the human sphingolipid C4-hydroxylase, hDES2, and its up-regulation during keratinocyte differentiation. FEBS Lett 563:93-7 (2004) PMID:15063729
